MNXR166767: L-galactonolactone dehydrogenase

Reaction: 4 Fe(II)-[cytochrome c] (MNXM1090057) + L-dehydroascorbate (MNXM1108063) = 4 Fe(III)-[cytochrome c] (MNXM1090881) + L-galactono-1,4-lactone (MNXM1105119)
Not balanced or not checked.
EC numbers: 1.3.2.3 (L-galactonolactone dehydrogenase)

The same reaction in each source database:
- Rhea 32367: L-galactono-1,4-lactone + 4 Fe(III)-[cytochrome c] = L-dehydroascorbate + 4 Fe(II)-[cytochrome c] + 5 H(+)
